Tricarboxylic acid cycle in Mycobacterium bovis (strain BCG / Tokyo 172 / ATCC 35737 / TMC 1019)

Class: Carbohydrate metabolism

Sub-pathway: oxaloacetate from (S)-malate (quinone route)
Step 1 of 1: Probable malate:quinone oxidoreductase, gene mqo (JTY_2867), UniProt C1AFW6, EC 1.1.5.4
  (S)-malate + a quinone = a quinol + oxaloacetate [RHEA:46012]
  Cofactors: FAD
  Evidence for the pathway: by sequence model

Sub-pathway: succinate from succinyl-CoA (ligase route)
Step 1 of 1: Succinate--CoA ligase [ADP-forming] subunit beta, gene sucC (JTY_0975), UniProt C1ALT7, EC 6.2.1.5
  succinyl-CoA + ADP + phosphate => succinate + ATP + CoA [RHEA:17661]
  succinyl-CoA + GDP + phosphate => GTP + succinate + CoA [RHEA:22120]
  Cofactors: Mg(2+)
  Function: Succinyl-CoA synthetase functions in the citric acid cycle (TCA), coupling the hydrolysis of succinyl-CoA to the synthesis of either ATP or GTP and thus represents the only step of substrate-level phosphorylation in the TCA. The beta subunit provides nucleotide specificity of the enzyme and binds the substrate succinate, while the binding sites for coenzyme A and phosphate are found in the alpha subunit.
  Evidence for the pathway: by sequence model
